MNXR193295: enoyl-[acyl-carrier-protein] reductase (NADPH, Si-specific)

Reaction: a 5-methylhexanoyl-[acp] + NADP(+) = a (2E)-5-methylhex-2-enoyl-[acp] + H(+) + NADPH
Mass and charge balanced.
EC numbers: 1.3.1.10 (enoyl-[acyl-carrier-protein] reductase (NADPH, Si-specific)); 1.3.1.104 (enoyl-[acyl-carrier-protein] reductase)

The same reaction in each source database:
- MetaCyc RXN-21648: a 5-methylhexanoyl-[acp] + NADP+ <= a (2E)-5-methylhex-2-enoyl-[acp] + NADPH + H+
